NFYA: pathway-derived functional interactions
Reactome functional interaction network. Organism: Homo sapiens.

- NFYA acts on [activation, same complex, shared input] MAX, MYC.
- NFYA acts on [expression control, same complex, shared input] SP1.
- NFYA acts on [expression control] AKAP8L, ANP32E, APOE, ARID4A, BCAS3, BRCA1, CALR, CAMTA1, CCNL2, CNOT3, CREB3L2, CREB3L3, CREB3L4, DNM2, DROSHA, EIF4A1, GATAD2A, GATAD2B, GLO1, HBP1, HMGB2, HOMEZ, HSPA5, ING3, IRF8, JUP, KAT6B, KHSRP, MED19, MXD1, NFATC2IP, NFE2L1, NFKBIB, NR5A1, PMF1, PPP1R13L, PRMT1, RBMX, RFX1, RNF6, SFPQ, SHC1, SIN3A, SIRT2, SP2, TCERG1, TESC, TOP2A, YBX1, ZBTB3, ZBTB5, ZNF107, ZNF138, ZNF143, ZNF253, ZNF273, ZNF280A, ZNF519, ZNF555, ZNF564, ZNF595, ZNF687, ZNF689, ZNF691, ZNF718, ZNF77, ZNF774, ZNF775, ZNF92.
- NFYA acts on and is inhibited (-) by [activation, inhibition] MTF1.
- NFYA is acted on by [activation] RB1.
- NFYA is acted on by [expression control, same complex, same reaction] NFYB.
- NFYA is acted on by [expression control] CEBPA, NRF1.
- NFYA is functionally linked, without direction, to [same complex, same reaction, shared input] CREBBP.
- NFYA is functionally linked, without direction, to [same complex, same reaction] NFYC.
- NFYA is functionally linked, without direction, to [same complex, shared input] EP300, FOXO1, FOXO3, SREBF1, SREBF2, TP53.
- NFYA is functionally linked, without direction, to [same complex] HCBF-C.
- NFYA is functionally linked, without direction, to [same reaction] ATF4, ATF6, CARM1, CHD9, DDIT3, HELZ2, MED1, NCOA1, NCOA2, NCOA6, PPARA, RXRA, SMARCD3, TBL1X, TBL1XR1, TGS1.